# KCNB1
Organism: Homo sapiens
Identifier: Q14721
Protein name: Potassium voltage-gated channel subfamily B member 1

Regulation collected from pathway and interaction resources:
- SRC (Proto-oncogene tyrosine-protein kinase Src) activates KCNB1 [HPRD, HPRD-phos, PhosphoPoint, PhosphoSite, RLIMS-P, SIGNOR, Sparser, iPTMnet, phosphoELM; PMID 12615930, 19622611, 26115091, 22745487]
- MAPK14 (Mitogen-activated protein kinase 14) acts on KCNB1 [NetworKIN, PhosphoSite, iPTMnet; PMID 17570479, 22745487, 25893644]
- PTPRE (Receptor-type tyrosine-protein phosphatase epsilon) inhibits KCNB1 [DEPOD, HPRD, SIGNOR; PMID 10921884, 12615930]
- PTPRA (Receptor-type tyrosine-protein phosphatase alpha) inhibits KCNB1 [SIGNOR; PMID 16870705]
- AR (Androgen receptor) regulates transcription of KCNB1 [HTRIdb; PMID 20610535]
- Dephosphorylation at Tyr128 by PTPRE [SIGNOR; PMID 10921884]
- Phosphorylation at Tyr128 by SRC [HPRD, KEA, PhosphoSite, SIGNOR; PMID 12615930, 19622611]; PTPRE [SIGNOR; PMID 10921884]
- Phosphorylation at Ser800 by MAPK14 [PhosphoSite]
- Phosphorylation at Ser805 by MAPK14 [PhosphoSite]
- Binding partners, no direction known: KCNB1 [HINT, HPRD, Lit-BM-17; PMID 12060745, 19074135, 35647925, 8980147]; KCNG3 [BioGRID, HINT, HPRD, Lit-BM-17; PMID 11852086, 12060745, 19074135]; KCNG4 [BioGRID, HINT, HPRD, Lit-BM-17; PMID 26242757, 12060745, 19074135]; KCNV2 [BioGRID, HPRD, Lit-BM-17; PMID 34535971, 12060745]

Intercellular roles and location: intracellular, ion channel, peripheral, plasma membrane, receptor, transmembrane, transporter
NetPath pathways: Ghrelin